lipopeptidophosphoglycan
Homo sapiens, Comparative Toxicogenomics Database, MeSH C014643

Interactions in context:
- CD14 protein promotes the reaction [lipopeptidophosphoglycan results in increased activity of TLR2 protein] (PMID 15910421)
- CD14 protein promotes the reaction [lipopeptidophosphoglycan results in increased activity of TLR4 protein] (PMID 15910421)
- [lipopeptidophosphoglycan binds to and results in increased activity of TLR2 protein] which results in increased secretion of CXCL8 protein (PMID 15910421)
- [lipopeptidophosphoglycan binds to and results in increased activity of TLR4 protein] which results in increased secretion of CXCL8 protein (PMID 15910421)
- [lipopeptidophosphoglycan binds to and results in increased activity of TLR2 protein] which results in increased secretion of IL10 protein (PMID 15910421)
- [lipopeptidophosphoglycan binds to and results in increased activity of TLR4 protein] which results in increased secretion of IL10 protein (PMID 15910421)
- [lipopeptidophosphoglycan binds to and results in increased activity of TLR2 protein] which results in increased secretion of IL12B protein (PMID 15910421)
- [lipopeptidophosphoglycan binds to and results in increased activity of TLR4 protein] which results in increased secretion of IL12B protein (PMID 15910421)
- [lipopeptidophosphoglycan binds to and results in increased activity of TLR2 protein] results in increased activity of [NFKB1 protein binds to RELA protein] (PMID 15910421)
- [lipopeptidophosphoglycan binds to and results in increased activity of TLR4 protein] results in increased activity of [NFKB1 protein binds to RELA protein] (PMID 15910421)
- lipopeptidophosphoglycan binds to and results in increased activity of TLR2 protein (PMID 15910421)
- [lipopeptidophosphoglycan binds to and results in increased activity of TLR2 protein] which results in increased secretion of TNF protein (PMID 15910421)
- lipopeptidophosphoglycan binds to and results in increased activity of TLR4 protein (PMID 15910421)
- [lipopeptidophosphoglycan binds to and results in increased activity of TLR4 protein] which results in increased secretion of TNF protein (PMID 15910421)
